MAD2L2: pathway-derived functional interactions
Reactome functional interaction network. Organism: Homo sapiens.

- MAD2L2 is acted on by [expression control] EGR1, EP300, FOXA1, FOXA2.
- MAD2L2 is functionally linked, without direction, to [same complex, shared input] PCNA, POLI, POLK, REV1, REV3L, RFC1, RFC2, RFC3, RFC4, RFC5, RPA1, RPA2, RPA3, RPS27A, UBA52, UBB, UBC.